Organism: Xanthomonas campestris pv. campestris (strain B100)

Sub-pathway: L-leucine from 3-methyl-2-oxobutanoate
Step 1 of 4: 2-isopropylmalate synthase, gene leuA (xcc-b100_0870), UniProt B0RP28, EC 2.3.3.13
  3-methyl-2-oxobutanoate + acetyl-CoA + H2O = (2S)-2-isopropylmalate + CoA + H(+) [RHEA:21524]
  Cofactors: Mn(2+)
  Location: Cytoplasm
  Function: Catalyzes the condensation of the acetyl group of acetyl-CoA with 3-methyl-2-oxobutanoate (2-ketoisovalerate) to form 3-carboxy-3-hydroxy-4-methylpentanoate (2-isopropylmalate).
  Evidence for the pathway: by sequence model

Pathway: L-leucine biosynthesis (amino-acid biosynthesis) in Xanthomonas campestris pv. campestris (strain B100).
